Equation: alpha-D-galactose + ATP = alpha-D-galactose 1-phosphate + ADP + H(+)
Participants:
- alpha-D-galactose [α-D-galactose]: CHEBI:28061; formula C6H12O6, charge 0; SMILES OC[C@H]1O[C@H](O)[C@H](O)[C@@H](O)[C@H]1O
- ATP [ATP(4−)]: CHEBI:30616; formula C10H12N5O13P3, charge -4; SMILES Nc1ncnc2c1ncn2[C@@H]1O[C@H](COP(=O)([O-])OP(=O)([O-])OP(=O)([O-])[O-])[C@@H](O)[C@H]1O
- alpha-D-galactose 1-phosphate [α-D-galactose 1-phosphate(2−)]: CHEBI:58336; formula C6H11O9P, charge -2; SMILES O=P([O-])([O-])O[C@H]1O[C@H](CO)[C@H](O)[C@H](O)[C@H]1O
- ADP [ADP(3−)]: CHEBI:456216; formula C10H12N5O10P2, charge -3; SMILES Nc1ncnc2c1ncn2[C@@H]1O[C@H](COP(=O)([O-])OP(=O)([O-])[O-])[C@@H](O)[C@H]1O
- H(+) [hydron]: CHEBI:15378; formula H, charge 1; SMILES [H+]
Reaction SMILES (left to right): OC[C@H]1O[C@H](O)[C@H](O)[C@@H](O)[C@H]1O.NC1=NC=NC2=C1N=CN2[C@@H]1O[C@H](COP(=O)([O-])OP(=O)([O-])OP(=O)([O-])[O-])[C@@H](O)[C@H]1O>>O=P([O-])([O-])O[C@H]1O[C@H](CO)[C@H](O)[C@H](O)[C@H]1O.NC1=NC=NC2=C1N=CN2[C@@H]1O[C@H](COP(=O)([O-])OP(=O)([O-])[O-])[C@@H](O)[C@H]1O.[H+]
Status: approved, chemically balanced.

Enzymes curated in Swiss-Prot (146 proteins, 146 organisms):
- Arabidopsis thaliana (Mouse-ear cress): GAL1 (Q9SEE5; experimental; PMID:19509290)
- Escherichia coli (strain K12): galK (P0A6T3; experimental; PMID:12816414, PMID:14612558, PMID:200486)
- Homo sapiens (Human): GALK1 (P51570; physiological direction left-to-right; experimental; PMID:12694189, PMID:7542884)
- Mus musculus (Mouse): Galk1 (Q9R0N0; physiological direction left-to-right; experimental; PMID:10915771)
- Pyrococcus furiosus (strain ATCC 43587 / DSM 3638 / JCM 8422 / Vc1): galK (Q9HHB6; experimental; PMID:11978175)
- Pyrococcus horikoshii (strain ATCC 700860 / DSM 12428 / JCM 9974 / NBRC 100139 / OT-3): galK (O58107; experimental; PMID:16511293)
- Saccharomyces cerevisiae (strain ATCC 204508 / S288c) (Baker's yeast): GAL1 (P04385; physiological direction left-to-right; experimental; PMID:12106903, PMID:13495476, PMID:14144)
- Actinobacillus pleuropneumoniae (Haemophilus pleuropneumoniae): galK (P94169; by sequence model)
- Actinobacillus pleuropneumoniae serotype 3 (strain JL03): galK (B0BPT5; by sequence model)
- Actinobacillus pleuropneumoniae serotype 5b (strain L20): galK (A3N103; by sequence model)
- Actinobacillus pleuropneumoniae serotype 7 (strain AP76): galK (B3H1M3; by sequence model)
- Actinobacillus succinogenes (strain ATCC 55618 / DSM 22257 / CCUG 43843 / 130Z): galK (A6VQK2; by sequence model)
- Aeromonas hydrophila subsp. hydrophila (strain ATCC 7966 / DSM 30187 / BCRC 13018 / CCUG 14551 / JCM 1027 / KCTC 2358 / NCIMB 9240 / NCTC 8049): galK (A0KQH8; by sequence model)
- Aliivibrio fischeri (strain ATCC 700601 / ES114) (Vibrio fischeri): galK (Q5E0M1; by sequence model)
- Aliivibrio fischeri (strain MJ11) (Vibrio fischeri): galK (B5ETC9; by sequence model)
- Bacillus subtilis (strain 168): galK (P39574; by sequence model)
- Bos taurus (Bovine): GALK1 (A6H768; physiological direction left-to-right; by similarity)
- Caldanaerobacter subterraneus subsp. tengcongensis (strain DSM 15242 / JCM 11007 / NBRC 100824 / MB4) (Thermoanaerobacter tengcongensis): galK (Q8R8R7; by sequence model)
- Candida albicans (Yeast): GAL1 (P56091; physiological direction left-to-right; by similarity)
- Candida maltosa (Yeast): GAL1 (P56599; physiological direction left-to-right; by similarity)
- Canis lupus familiaris (Dog) (Canis familiaris): GALK1 (Q9GKK4; physiological direction left-to-right; by similarity)
- Chloroflexus aggregans (strain MD-66 / DSM 9485): galK (B8GCS2; by sequence model)
- Chloroflexus aurantiacus (strain ATCC 29364 / DSM 637 / Y-400-fl): galK (B9LFE4; by sequence model)
- Chloroflexus aurantiacus (strain ATCC 29366 / DSM 635 / J-10-fl): galK (A9WB97; by sequence model)
- Citrobacter koseri (strain ATCC BAA-895 / CDC 4225-83 / SGSC4696): galK (A8AJ37; by sequence model)
- Clostridium acetobutylicum (strain ATCC 824 / DSM 792 / JCM 1419 / IAM 19013 / LMG 5710 / NBRC 13948 / NRRL B-527 / VKM B-1787 / 2291 / W): galK (Q97EZ6; by sequence model)
- Clostridium beijerinckii (strain ATCC 51743 / NCIMB 8052) (Clostridium acetobutylicum): galK (A6M1P8; by sequence model)
- Clostridium perfringens (strain 13 / Type A): galK (Q8XKP9; by sequence model)
- Clostridium perfringens (strain ATCC 13124 / DSM 756 / JCM 1290 / NCIMB 6125 / NCTC 8237 / Type A): galK (Q0TQU5; by sequence model)
- Clostridium perfringens (strain SM101 / Type A): galK (Q0ST92; by sequence model)
- Clostridium tetani (strain Massachusetts / E88): galK (Q896X8; by sequence model)
- Cronobacter sakazakii (strain ATCC BAA-894) (Enterobacter sakazakii): galK (A7MIX5; by sequence model)
- Dictyostelium discoideum (Social amoeba): galK (Q54DN6)
- Enterobacter sp. (strain 638): galK (A4W899; by sequence model)
- Enterococcus faecalis (strain ATCC 700802 / V583): galK (Q836P0; by sequence model)
- Erwinia tasmaniensis (strain DSM 17950 / CFBP 7177 / CIP 109463 / NCPPB 4357 / Et1/99): galK (B2VBV2; by sequence model)
- Escherichia coli (strain 55989 / EAEC): galK (B7LAF8; by sequence model)
- Escherichia coli (strain ATCC 8739 / DSM 1576 / NBRC 3972 / NCIMB 8545 / WDCM 00012 / Crooks): galK (B1IXX9; by sequence model)
- Escherichia coli (strain K12 / MC4100 / BW2952): galK (C4ZXS8; by sequence model)
- Escherichia coli (strain SE11): galK (B6I7R1; by sequence model)
- Escherichia coli (strain SMS-3-5 / SECEC): galK (B1LM48; by sequence model)
- Escherichia coli (strain UTI89 / UPEC): galK (Q1REH4; by sequence model)
- Escherichia coli O127:H6 (strain E2348/69 / EPEC): galK (B7ULN0; by sequence model)
- Escherichia coli O139:H28 (strain E24377A / ETEC): galK (A7ZJD2; by sequence model)
- Escherichia coli O157:H7: galK (P0A6T4; by sequence model)
- Escherichia coli O157:H7 (strain EC4115 / EHEC): galK (B5YRF5; by sequence model)
- Escherichia coli O17:K52:H18 (strain UMN026 / ExPEC): galK (B7N9Z9; by sequence model)
- Escherichia coli O1:K1 / APEC: galK (A1A900; by sequence model)
- Escherichia coli O45:K1 (strain S88 / ExPEC): galK (B7MGL4; by sequence model)
- Escherichia coli O6:H1 (strain CFT073 / ATCC 700928 / UPEC): galK (Q8FJS1; by sequence model)
- Escherichia coli O6:K15:H31 (strain 536 / UPEC): galK (Q0TJU4; by sequence model)
- Escherichia coli O7:K1 (strain IAI39 / ExPEC): galK (B7NNH9; by sequence model)
- Escherichia coli O8 (strain IAI1): galK (B7M6C0; by sequence model)
- Escherichia coli O81 (strain ED1a): galK (B7MPP1; by sequence model)
- Escherichia coli O9:H4 (strain HS): galK (A7ZY13; by sequence model)
- Escherichia fergusonii (strain ATCC 35469 / DSM 13698 / CCUG 18766 / IAM 14443 / JCM 21226 / LMG 7866 / NBRC 102419 / NCTC 12128 / CDC 0568-73): galK (B7LK02; by sequence model)
- Exiguobacterium artemiae (strain DSM 17290 / CCUG 55495 / CIP 109462 / JCM 13490 / 255-15) (Exiguobacterium sibiricum): galK (B1YIH8; by sequence model)
- Fusobacterium nucleatum subsp. nucleatum (strain ATCC 25586 / DSM 15643 / BCRC 10681 / CIP 101130 / JCM 8532 / KCTC 2640 / LMG 13131 / VPI 4355): galK (Q8RHD0; by sequence model)
- Glaesserella parasuis serovar 5 (strain SH0165) (Haemophilus parasuis): galK (B8F7C7; by sequence model)
- Haemophilus influenzae (strain ATCC 51907 / DSM 11121 / KW20 / Rd): galK (P31767; by sequence model)
- Haemophilus influenzae (strain PittEE): galK (A5UDQ5; by sequence model)
- Haemophilus influenzae (strain PittGG): galK (A5UHX0; by sequence model)
- Halalkalibacterium halodurans (strain ATCC BAA-125 / DSM 18197 / FERM 7344 / JCM 9153 / C-125) (Bacillus halodurans): galK (Q9KDV4; by sequence model)
- Kluyveromyces lactis (strain ATCC 8585 / CBS 2359 / DSM 70799 / NBRC 1267 / NRRL Y-1140 / WM37) (Yeast) (Candida sphaerica): GAL1 (P09608; physiological direction left-to-right; by similarity)
- Lacticaseibacillus casei (Lactobacillus casei): galK (O84902; by sequence model)
- Lacticaseibacillus casei (strain BL23) (Lactobacillus casei): galK (B3W7I5; by sequence model)
- Lacticaseibacillus paracasei (strain ATCC 334 / BCRC 17002 / CCUG 31169 / CIP 107868 / KCTC 3260 / NRRL B-441) (Lactobacillus paracasei): galK (Q03BB8; by sequence model)
- Lactiplantibacillus plantarum (strain ATCC BAA-793 / NCIMB 8826 / WCFS1) (Lactobacillus plantarum): galK (Q88SE8; by sequence model)
- Lactobacillus helveticus (Lactobacillus suntoryeus): galK (Q00052; by sequence model)
- Lactococcus lactis subsp. cremoris (strain MG1363): galK (Q9S6S2; by sequence model)
- Lactococcus lactis subsp. lactis (strain IL1403) (Streptococcus lactis): galK (Q9R7D7; by sequence model)
- Levilactobacillus brevis (strain ATCC 367 / BCRC 12310 / CIP 105137 / JCM 1170 / LMG 11437 / NCIMB 947 / NCTC 947) (Lactobacillus brevis): galK (Q03PA8; by sequence model)
- Ligilactobacillus salivarius (strain UCC118) (Lactobacillus salivarius): galK (Q1WUZ4; by sequence model)
- Limosilactobacillus fermentum (strain NBRC 3956 / LMG 18251) (Lactobacillus fermentum): galK (B2GEP6; by sequence model)
- Limosilactobacillus reuteri (strain DSM 20016) (Lactobacillus reuteri): galK (A5VME2; by sequence model)
- Limosilactobacillus reuteri subsp. reuteri (strain JCM 1112) (Lactobacillus reuteri): galK (B2G9P6; by sequence model)
- Lodderomyces parapsilosis (Yeast) (Candida parapsilosis): GAL1 (O42821; physiological direction left-to-right; by similarity)
- Mannheimia succiniciproducens (strain KCTC 0769BP / MBEL55E): galK (Q65UV5; by sequence model)
- Mycobacterium bovis (strain ATCC BAA-935 / AF2122/97): galK (Q7U1L7; by sequence model)
- Mycobacterium bovis (strain BCG / Pasteur 1173P2): galK (A1KG98; by sequence model)
- Mycobacterium bovis (strain BCG / Tokyo 172 / ATCC 35737 / TMC 1019): galK (C1AKV1; by sequence model)
- Mycobacterium tuberculosis (strain ATCC 25177 / H37Ra): galK (A5U003; by sequence model)
- Mycobacterium tuberculosis (strain ATCC 25618 / H37Rv): galK (P9WN63; by sequence model)
- Mycobacterium tuberculosis (strain CDC 1551 / Oshkosh): galK (P9WN62; by sequence model)
- Pasteurella multocida (strain Pm70): galK (P57899; by sequence model)
- Proteus mirabilis (strain HI4320): galK (B4F0A6; by sequence model)
- Roseiflexus castenholzii (strain DSM 13941 / HLO8): galK (A7NI09; by sequence model)
- Roseiflexus sp. (strain RS-1): galK (A5UZX0; by sequence model)
- Salmonella agona (strain SL483): galK (B5F052; by sequence model)
- Salmonella arizonae (strain ATCC BAA-731 / CDC346-86 / RSK2980): galK (A9MJI2; by sequence model)
- Salmonella choleraesuis (strain SC-B67): galK (Q57RI3; by sequence model)
- Salmonella dublin (strain CT_02021853): galK (B5FP41; by sequence model)
- Salmonella enteritidis PT4 (strain P125109): galK (B5QX45; by sequence model)
- Salmonella gallinarum (strain 287/91 / NCTC 13346): galK (B5R741; by sequence model)
- Salmonella heidelberg (strain SL476): galK (B4TC28; by sequence model)
- Salmonella newport (strain SL254): galK (B4SZH7; by sequence model)
- Salmonella paratyphi A (strain AKU_12601): galK (B5BC50; by sequence model)
- Salmonella paratyphi A (strain ATCC 9150 / SARB42): galK (Q5PG77; by sequence model)
- Salmonella paratyphi B (strain ATCC BAA-1250 / SPB7): galK (A9MTL0; by sequence model)
- Salmonella paratyphi C (strain RKS4594): galK (C0PWW2; by sequence model)
- Salmonella schwarzengrund (strain CVM19633): galK (B4TQR9; by sequence model)
- Salmonella typhi: galK (Q8Z8B0; by sequence model)
- Salmonella typhimurium (strain LT2 / SGSC1412 / ATCC 700720): galK (P22713; by sequence model)
- Schizosaccharomyces pombe (strain 972 / ATCC 24843) (Fission yeast): gal1 (Q9HDU2; physiological direction left-to-right; by similarity)
- Serratia proteamaculans (strain 568): galK (A8GBA5; by sequence model)
- Shigella boydii serotype 18 (strain CDC 3083-94 / BS512): galK (B2TUY8; by sequence model)
- Shigella boydii serotype 4 (strain Sb227): galK (Q324G2; by sequence model)
- Shigella dysenteriae serotype 1 (strain Sd197): galK (Q32IG8; by sequence model)
- Shigella flexneri: galK (Q83M01; by sequence model)
- Shigella flexneri serotype 5b (strain 8401): galK (Q0T6Y7; by sequence model)
- Shigella sonnei (strain Ss046): galK (Q3Z453; by sequence model)
- Staphylococcus carnosus (strain TM300): galK (Q9RGS1; by sequence model)
- Staphylococcus saprophyticus subsp. saprophyticus (strain ATCC 15305 / DSM 20229 / NCIMB 8711 / NCTC 7292 / S-41): galK (Q49ZK2; by sequence model)
- Streptococcus mutans serotype c (strain ATCC 700610 / UA159): galK (P96993; by sequence model)
- Streptococcus pneumoniae (strain ATCC BAA-255 / R6): galK (Q8DNK7; by sequence model)
- Streptococcus pneumoniae serotype 4 (strain ATCC BAA-334 / TIGR4): galK (Q97NZ6; by sequence model)
- Streptococcus suis (strain 05ZYH33): galK (A4VT88; by sequence model)
- Streptococcus thermophilus: galK (Q9ZB10; by sequence model)
- Streptococcus thermophilus (strain ATCC BAA-491 / LMD-9): galK (Q03JS8; by sequence model)
- Streptococcus thermophilus (strain CNRZ 1066): galK (Q5LYY7; by sequence model)
- Streptomyces coelicolor (strain ATCC BAA-471 / A3(2) / M145): galK (Q9K3S8; by sequence model)
- Streptomyces lividans: galK (P13227; by sequence model)
- Thermococcus kodakarensis (strain ATCC BAA-918 / JCM 12380 / KOD1) (Pyrococcus kodakaraensis (strain KOD1)): galK (Q5JEK8; by sequence model)
- Thermosipho africanus (strain TCF52B): galK (B7IDE2; by sequence model)
- Thermotoga maritima (strain ATCC 43589 / DSM 3109 / JCM 10099 / NBRC 100826 / MSB8): galK (P56838; by sequence model)
- Thermotoga neapolitana: galK (O85253; by sequence model)
- Thermotoga neapolitana (strain ATCC 49049 / DSM 4359 / NBRC 107923 / NS-E): galK (B9K9C8; by sequence model)
- Thermotoga petrophila (strain ATCC BAA-488 / DSM 13995 / JCM 10881 / RKU-1): galK (A5IMZ6; by sequence model)
- Thermotoga sp. (strain RQ2): galK (B1LCQ5; by sequence model)
- Tolumonas auensis (strain DSM 9187 / NBRC 110442 / TA 4): galK (C4LB24; by sequence model)
- Treponema pallidum (strain DSM 117211 / Nichols): galK (O83433)
- Vibrio campbellii (strain ATCC BAA-1116): galK (A7MV01; by sequence model)
- Vibrio cholerae serotype O1 (strain ATCC 39315 / El Tor Inaba N16961): galK (Q9KRP1; by sequence model)
- Vibrio parahaemolyticus serotype O3:K6 (strain RIMD 2210633): galK (Q87M60; by sequence model)
- Vibrio vulnificus (strain CMCP6): galK (Q8DBN9; by sequence model)
- Vibrio vulnificus (strain YJ016): galK (Q7MI80; by sequence model)
- Yersinia enterocolitica serotype O:8 / biotype 1B (strain NCTC 13174 / 8081): galK (A1JRX5; by sequence model)
- Yersinia pestis: galK (Q8ZGY3; by sequence model)
- Yersinia pestis (strain Pestoides F): galK (A4TNR8; by sequence model)
- Yersinia pestis bv. Antiqua (strain Angola): galK (A9R3B5; by sequence model)
- Yersinia pestis bv. Antiqua (strain Antiqua): galK (Q1C960; by sequence model)
- Yersinia pestis bv. Antiqua (strain Nepal516): galK (Q1CFP0; by sequence model)
- Yersinia pseudotuberculosis serotype I (strain IP32953): galK (Q66D80; by sequence model)
- Yersinia pseudotuberculosis serotype IB (strain PB1/+): galK (B2K8R6; by sequence model)
- Yersinia pseudotuberculosis serotype O:1b (strain IP 31758): galK (A7FKP2; by sequence model)
- Yersinia pseudotuberculosis serotype O:3 (strain YPIII): galK (B1JST8; by sequence model)

Literature: PMID:15590630, PMID:14596685

Enzyme classification: EC 2.7.1.6, galactokinase
Gene Ontology function: GO:0004335 galactokinase activity
Cross-references: EcoCyc GALACTOKIN-RXN; Reactome R-HSA-70355.6; MetaCyc GALACTOKIN-RXN; KEGG R01092
Rhea entry RHEA:13553.
